dihydropyrimidine dehydrogenase (NADP(+))
Rhea reaction RHEA:58284

Enzyme classification: EC 1.3.1.2, dihydropyrimidine dehydrogenase (NADP(+))
Equation: 5,6-dihydrothymine + NADP(+) = thymine + NADPH + H(+)
Left side:
- 5,6-dihydrothymine: CHEBI:27468; formula C5H8N2O2, charge 0; SMILES CC1CNC(=O)NC1=O
- NADP(+) [NADP(3−)]: CHEBI:58349; formula C21H25N7O17P3, charge -3; SMILES NC(=O)c1ccc[n+]([C@@H]2O[C@H](COP(=O)([O-])OP(=O)([O-])OC[C@H]3O[C@@H](n4cnc5c(N)ncnc54)[C@H](OP(=O)([O-])[O-])[C@@H]3O)[C@@H](O)[C@H]2O)c1
Right side:
- thymine: CHEBI:17821; formula C5H6N2O2, charge 0; SMILES Cc1c[nH]c(=O)[nH]c1=O
- NADPH [NADPH(4−)]: CHEBI:57783; formula C21H26N7O17P3, charge -4; SMILES NC(=O)C1=CN([C@@H]2O[C@H](COP(=O)([O-])OP(=O)([O-])OC[C@H]3O[C@@H](n4cnc5c(N)ncnc54)[C@H](OP(=O)([O-])[O-])[C@@H]3O)[C@@H](O)[C@H]2O)C=CC1
- H(+) [hydron]: CHEBI:15378; formula H, charge 1; SMILES [H+]
Reaction SMILES (left to right): CC1CNC(=O)NC1=O.NC(=O)C1=CC=C[N+]([C@@H]2O[C@H](COP(=O)([O-])OP(=O)([O-])OC[C@H]3O[C@@H](N4C=NC5=C4N=CN=C5N)[C@H](OP(=O)([O-])[O-])[C@@H]3O)[C@@H](O)[C@H]2O)=C1>>CC1=CNC(=O)NC1=O.NC(=O)C1=CN([C@@H]2O[C@H](COP(=O)([O-])OP(=O)([O-])OC[C@H]3O[C@@H](N4C=NC5=C4N=CN=C5N)[C@H](OP(=O)([O-])[O-])[C@@H]3O)[C@@H](O)[C@H]2O)C=CC1.[H+]
Status: approved, chemically balanced.
Cross-references: Reactome R-HSA-73616.4; KEGG R01415; MetaCyc RXN-11209

Enzymes curated in Swiss-Prot (12 proteins, 12 organisms):
- Homo sapiens (Human): DPYD, Dihydropyrimidine dehydrogenase [NADP(+)] (Q12882; physiological direction right-to-left; experimental; PMID:1512248)
- Sus scrofa (Pig): DPYD, Dihydropyrimidine dehydrogenase [NADP(+)] (Q28943; physiological direction right-to-left; experimental; PMID:34032117, PMID:36681231, PMID:8083224)
- Arabidopsis thaliana (Mouse-ear cress): PYD1, Dihydropyrimidine dehydrogenase (NADP(+)), chloroplastic (Q9LVI9; physiological direction right-to-left; by similarity)
- Bos taurus (Bovine): DPYD, Dihydropyrimidine dehydrogenase [NADP(+)] (Q28007; physiological direction right-to-left; by similarity)
- Caenorhabditis briggsae: dpyd-1, Dihydropyrimidine dehydrogenase [NADP(+)] (A8XKG6; physiological direction right-to-left; by similarity)
- Caenorhabditis elegans: dpyd-1, Dihydropyrimidine dehydrogenase [NADP(+)] (Q18164; physiological direction right-to-left; by similarity)
- Danio rerio (Zebrafish) (Brachydanio rerio): dpyd, Dihydropyrimidine dehydrogenase [NADP(+)] (Q6NYG8; physiological direction right-to-left; by similarity)
- Dictyostelium discoideum (Social amoeba): pyd1, Dihydropyrimidine dehydrogenase [NADP(+)] (Q55FT1; physiological direction right-to-left; by similarity)
- Drosophila melanogaster (Fruit fly): su(r), Dihydropyrimidine dehydrogenase [NADP(+)] su(r) (Q9W374; physiological direction right-to-left; by similarity)
- Mus musculus (Mouse): Dpyd, Dihydropyrimidine dehydrogenase [NADP(+)] (Q8CHR6; physiological direction right-to-left; by similarity)
- Pongo abelii (Sumatran orangutan) (Pongo pygmaeus abelii): DPYD, Dihydropyrimidine dehydrogenase [NADP(+)] (Q5R895; physiological direction right-to-left; by similarity)
- Rattus norvegicus (Rat): Dpyd, Dihydropyrimidine dehydrogenase [NADP(+)] (O89000; physiological direction right-to-left; by similarity)

Literature: PMID:13825299, PMID:7451435
